PbsC, Multinuclear nonheme Fe-dependent oxidative enzyme (MITE MITE0000300; uniprot UPI000F64476A, genpept RRN73831.1)

Cofactors: Fe
Auxiliary enzymes: PbsD (RRE-containing partner protein)
PbsCD is responsible for the ortho-hydroxylation of phenylalanine residue in PbsA1-4 precursor peptides analogue to biphenomycin 

Reaction 1: hydroxylation. Hydroxylation of Phe8 and Phe10 residues in PbsA3 precursor peptide
  CC(C)[C@H](N)C(=O)NCC(=O)N[C@@H](CO)C(=O)N[C@@H](C)C(=O)N[C@@H](Cc1ccccc1)C(=O)N[C@@H](CC1CNCN1)C(=O)N[C@@H](C)C(=O)N[C@@H](Cc1ccccc1)C(=O)N[C@@H](CCCNC(=N)N)C(=O)N[C@@H](Cc1ccccc1)C(=O)N[C@@H](CC(N)=O)C(=O)N[C@H](C(=O)N[C@@H](CO)C(=O)N[C@@H](CC(=O)O)C(=O)N[C@H](C(=O)N[C@@H](CCC(=O)O)C(=O)NCCCCCN)[C@@H](C)O)[C@@H](C)O => CC(C)[C@H](N)C(=O)NCC(=O)N[C@@H](CO)C(=O)N[C@@H](C)C(=O)N[C@@H](Cc1ccccc1)C(=O)N[C@@H](CC1CNCN1)C(=O)N[C@@H](C)C(=O)N[C@@H](Cc1ccccc1O)C(=O)N[C@@H](CCCNC(=N)N)C(=O)N[C@@H](Cc1ccccc1O)C(=O)N[C@@H](CC(N)=O)C(=O)N[C@H](C(=O)N[C@@H](CO)C(=O)N[C@@H](CC(=O)O)C(=O)N[C@H](C(=O)N[C@@H](CCC(=O)O)C(=O)NCCCCCN)[C@@H](C)O)[C@@H](C)O (Hydroxylation of Phe8 and Phe10 residues in PbsA3 precursor peptide) [intermediate]
  reaction SMARTS: [#7:1]\[#6@:2](-[#6:6](-[#7:8]-[#6:9]-[#6:10](-[#7:12]/[#6@:13](-[#6:16](-[#7:18]-[#6@:19](-[#6:21](-[#7:23]\[#6@:24](-[#6:32](-[#7:34]\[#6@:35](-[#6:42](-[#7:44]-[#6@:45](-[#6:47](-[#7:49]\[#6@:50](-[#6:58](-[#7:60]/[#6@:61](-[#6:69](-[#7:71]\[#6@:72](-[#6:80](-[#7:82]/[#6@:83](-[#6:88](-[#7:90]\[#6@:91](-[#6:95](-[#7:97]/[#6@:98](-[#6:101](-[#7:103]\[#6@:104](-[#6:109](-[#7:111]/[#6@:112](-[#6:116](-[#7:118]\[#6@:119](-[#6:125](-[#7:127]-[#6:128]-[#6:129]-[#6:130]-[#6:131]-[#6:132]-[#7:133])=[#8:126])-[#6:120]-[#6:121]-[#6:122](=[#8:124])-[#8:123])=[#8:117])-[#6@:113](-[#8:115])/[#6:114])=[#8:110])-[#6:105]-[#6:106](=[#8:108])-[#8:107])=[#8:102])-[#6:99]-[#8:100])=[#8:96])-[#6@:92](-[#8:94])\[#6:93])=[#8:89])-[#6:84]-[#6:85](-[#7:87])=[#8:86])=[#8:81])-[#6:73]-[#6:74]1:[#6:79]:[#6:78]:[#6:77]:[#6:76]:[#6:75]:1)=[#8:70])-[#6:62]-[#6:63]-[#6:64]-[#7:65]-[#6:66](-[#7:68])=[#7:67])=[#8:59])-[#6:51]-[#6:52]1:[#6:57]:[#6:56]:[#6:55]:[#6:54]:[#6:53]:1)=[#8:48])/[#6:46])=[#8:43])-[#6:36]-[#6:37]1-[#7:41]-[#6:40]-[#7:39]-[#6:38]-1)=[#8:33])-[#6:25]-[#6:26]1:[#6:31]:[#6:30]:[#6:29]:[#6:28]:[#6:27]:1)=[#8:22])\[#6:20])=[#8:17])-[#6:14]-[#8:15])=[#8:11])=[#8:7])-[#6:3](-[#6:5])-[#6:4]>>[#7:1]\[#6@:2](-[#6:6](-[#7:8]-[#6:9]-[#6:10](-[#7:12]/[#6@:13](-[#6:16](-[#7:18]-[#6@:19](-[#6:21](-[#7:23]\[#6@:24](-[#6:32](-[#7:34]\[#6@:35](-[#6:42](-[#7:44]-[#6@:45](-[#6:47](-[#7:49]\[#6@:50](-[#6:58](-[#7:60]/[#6@:61](-[#6:69](-[#7:71]\[#6@:72](-[#6:80](-[#7:82]/[#6@:83](-[#6:88](-[#7:90]\[#6@:91](-[#6:95](-[#7:97]/[#6@:98](-[#6:101](-[#7:103]\[#6@:104](-[#6:109](-[#7:111]/[#6@:112](-[#6:116](-[#7:118]\[#6@:119](-[#6:125](-[#7:127]-[#6:128]-[#6:129]-[#6:130]-[#6:131]-[#6:132]-[#7:133])=[#8:126])-[#6:120]-[#6:121]-[#6:122](=[#8:124])-[#8:123])=[#8:117])-[#6@:113](-[#8:115])/[#6:114])=[#8:110])-[#6:105]-[#6:106](=[#8:108])-[#8:107])=[#8:102])-[#6:99]-[#8:100])=[#8:96])-[#6@:92](-[#8:94])\[#6:93])=[#8:89])-[#6:84]-[#6:85](-[#7:87])=[#8:86])=[#8:81])-[#6:73]-[#6:74]1:[#6:79]:[#6:78]:[#6:77]:[#6:76]:[#6:75]:1-[#8])=[#8:70])-[#6:62]-[#6:63]-[#6:64]-[#7:65]-[#6:66](-[#7:68])=[#7:67])=[#8:59])-[#6:51]-[#6:52]1:[#6:57]:[#6:56]:[#6:55]:[#6:54]:[#6:53]:1-[#8])=[#8:48])/[#6:46])=[#8:43])-[#6:36]-[#6:37]1-[#7:41]-[#6:40]-[#7:39]-[#6:38]-1)=[#8:33])-[#6:25]-[#6:26]1:[#6:27]:[#6:28]:[#6:29]:[#6:30]:[#6:31]:1)=[#8:22])\[#6:20])=[#8:17])-[#6:14]-[#8:15])=[#8:11])=[#8:7])-[#6:3](-[#6:5])-[#6:4]
  evidence: Heterologous expression; doi:10.1021/jacs.5c06044
Reaction 2: hydroxylation. Hydroxylation of Phe10 in F8A variant of PbsA3
  CC(C)[C@H](N)C(=O)NCC(=O)N[C@@H](CO)C(=O)N[C@@H](C)C(=O)N[C@@H](Cc1ccccc1)C(=O)N[C@@H](CC1CNCN1)C(=O)N[C@@H](C)C(=O)N[C@@H](C)C(=O)N[C@@H](CCCNC(=N)N)C(=O)N[C@@H](Cc1ccccc1)C(=O)N[C@@H](CC(N)=O)C(=O)N[C@H](C(=O)N[C@@H](CO)C(=O)N[C@@H](CC(=O)O)C(=O)N[C@H](C(=O)N[C@@H](CCC(=O)O)C(=O)NCCCCCN)[C@@H](C)O)[C@@H](C)O => CC(C)[C@H](N)C(=O)NCC(=O)N[C@@H](CO)C(=O)N[C@@H](C)C(=O)N[C@@H](Cc1ccccc1)C(=O)N[C@@H](CC1CNCN1)C(=O)N[C@@H](C)C(=O)N[C@@H](C)C(=O)N[C@@H](CCCNC(=N)N)C(=O)N[C@@H](Cc1ccccc1O)C(=O)N[C@@H](CC(N)=O)C(=O)N[C@H](C(=O)N[C@@H](CO)C(=O)N[C@@H](CC(=O)O)C(=O)N[C@H](C(=O)N[C@@H](CCC(=O)O)C(=O)NCCCCCN)[C@@H](C)O)[C@@H](C)O (Hydroxylation of Phe10 in F8A variant of PbsA3) [intermediate]
  reaction SMARTS: [#7:1]-[#6:2]-[#6:3]-[#6:4]-[#6:5]-[#6:6]-[#7:7]-[#6:9](-[#6@@:15](\[#7:16]-[#6:18](-[#6@@:22](/[#7:23]-[#6:25](-[#6@@:30](\[#7:31]-[#6:33](-[#6@@:36](/[#7:37]-[#6:39](-[#6@@:43](\[#7:44]-[#6:46](-[#6@@:51](/[#7:52]-[#6:54](-[#6@@:62](\[#7:63]-[#6:65](-[#6@@:73](/[#7:74]-[#6:76](-[#6@@:78](\[#7:79]-[#6:81](-[#6@@:83](-[#7:84]-[#6:86](-[#6@@:93](\[#7:94]-[#6:96](-[#6@@:104](\[#7:105]-[#6:107](-[#6@@:109](-[#7:110]-[#6:112](-[#6@@:115](/[#7:116]-[#6:118](-[#6:119]-[#7:120]-[#6:122](-[#6@@:126](\[#7:127])-[#6:125](-[#6:124])-[#6:123])=[#8:121])=[#8:117])-[#6:114]-[#8:113])=[#8:111])\[#6:108])=[#8:106])-[#6:103]-[#6:102]1:[#6:101]:[#6:100]:[#6:99]:[#6:98]:[#6:97]:1)=[#8:95])-[#6:92]-[#6:91]1-[#6:90]-[#7:89]-[#6:88]-[#7:87]-1)=[#8:85])/[#6:82])=[#8:80])-[#6:77])=[#8:75])-[#6:72]-[#6:71]-[#6:70]-[#7:69]-[#6:68](=[#7:67])-[#7:66])=[#8:64])-[#6:61]-[#6:60]1:[#6:59]:[#6:58]:[#6:57]:[#6:56]:[#6:55]:1)=[#8:53])-[#6:50]-[#6:49](=[#8:48])-[#7:47])=[#8:45])-[#6@@:42](\[#6:41])-[#8:40])=[#8:38])-[#6:35]-[#8:34])=[#8:32])-[#6:29]-[#6:28](-[#8:27])=[#8:26])=[#8:24])-[#6@@:21](/[#6:20])-[#8:19])=[#8:17])-[#6:14]-[#6:13]-[#6:12](-[#8:11])=[#8:10])=[#8:8]>>[#8]-[#6:59]1:[#6:60](-[#6:61]-[#6@:62](\[#7:63]-[#6:65](-[#6@@:73](/[#7:74]-[#6:76](-[#6@@:78](\[#7:79]-[#6:81](-[#6@@:83](-[#7:84]-[#6:86](-[#6@@:93](\[#7:94]-[#6:96](-[#6@@:104](\[#7:105]-[#6:107](-[#6@@:109](-[#7:110]-[#6:112](-[#6@@:115](/[#7:116]-[#6:118](-[#6:119]-[#7:120]-[#6:122](-[#6@@:126](\[#7:127])-[#6:125](-[#6:124])-[#6:123])=[#8:121])=[#8:117])-[#6:114]-[#8:113])=[#8:111])\[#6:108])=[#8:106])-[#6:103]-[#6:102]2:[#6:97]:[#6:98]:[#6:99]:[#6:100]:[#6:101]:2)=[#8:95])-[#6:92]-[#6:91]2-[#6:90]-[#7:89]-[#6:88]-[#7:87]-2)=[#8:85])/[#6:82])=[#8:80])-[#6:77])=[#8:75])-[#6:72]-[#6:71]-[#6:70]-[#7:69]-[#6:68](=[#7:67])-[#7:66])=[#8:64])-[#6:54](=[#8:53])-[#7:52]/[#6@@:51](-[#6:50]-[#6:49](=[#8:48])-[#7:47])-[#6:46](=[#8:45])-[#7:44]\[#6@@:43](-[#6@@:42](\[#6:41])-[#8:40])-[#6:39](=[#8:38])-[#7:37]/[#6@@:36](-[#6:35]-[#8:34])-[#6:33](=[#8:32])-[#7:31]\[#6@@:30](-[#6:29]-[#6:28](-[#8:27])=[#8:26])-[#6:25](=[#8:24])-[#7:23]/[#6@@:22](-[#6@@:21](/[#6:20])-[#8:19])-[#6:18](=[#8:17])-[#7:16]\[#6@@:15](-[#6:14]-[#6:13]-[#6:12](-[#8:11])=[#8:10])-[#6:9](=[#8:8])-[#7:7]-[#6:6]-[#6:5]-[#6:4]-[#6:3]-[#6:2]-[#7:1]):[#6:55]:[#6:56]:[#6:57]:[#6:58]:1
  evidence: Heterologous expression; doi:10.1021/jacs.5c06044
Reaction 3: hydroxylation. Hydroxylation of Phe8 in F10A variant of PbsA3
  CC(C)[C@H](N)C(=O)NCC(=O)N[C@@H](CO)C(=O)N[C@@H](C)C(=O)N[C@@H](Cc1ccccc1)C(=O)N[C@@H](CC1CNCN1)C(=O)N[C@@H](C)C(=O)N[C@@H](Cc1ccccc1)C(=O)N[C@@H](CCCNC(=N)N)C(=O)N[C@@H](C)C(=O)N[C@@H](CC(N)=O)C(=O)N[C@H](C(=O)N[C@@H](CO)C(=O)N[C@@H](CC(=O)O)C(=O)N[C@H](C(=O)N[C@@H](CCC(=O)O)C(=O)NCCCCCN)[C@@H](C)O)[C@@H](C)O => CC(C)[C@H](N)C(=O)NCC(=O)N[C@@H](CO)C(=O)N[C@@H](C)C(=O)N[C@@H](Cc1ccccc1)C(=O)N[C@@H](CC1CNCN1)C(=O)N[C@@H](C)C(=O)N[C@@H](Cc1ccccc1O)C(=O)N[C@@H](CCCNC(=N)N)C(=O)N[C@@H](C)C(=O)N[C@@H](CC(N)=O)C(=O)N[C@H](C(=O)N[C@@H](CO)C(=O)N[C@@H](CC(=O)O)C(=O)N[C@H](C(=O)N[C@@H](CCC(=O)O)C(=O)NCCCCCN)[C@@H](C)O)[C@@H](C)O (Hydroxylation of Phe8 in F10A variant of PbsA3) [intermediate]
  reaction SMARTS: [#7:1]\[#6@:2](-[#6:6](-[#7:8]-[#6:9]-[#6:10](-[#7:12]/[#6@:13](-[#6:16](-[#7:18]-[#6@:19](-[#6:21](-[#7:23]\[#6@:24](-[#6:32](-[#7:34]\[#6@:35](-[#6:42](-[#7:44]-[#6@:45](-[#6:47](-[#7:49]\[#6@:50](-[#6:58](-[#7:60]/[#6@:61](-[#6:69](-[#7:71]\[#6@@:72](-[#6:127])-[#6:73](-[#7:75]/[#6@:76](-[#6:81](-[#7:83]\[#6@:84](-[#6:88](-[#7:90]/[#6@:91](-[#6:94](-[#7:96]\[#6@:97](-[#6:102](-[#7:104]/[#6@:105](-[#6:109](-[#7:111]\[#6@:112](-[#6:118](-[#7:120]-[#6:121]-[#6:122]-[#6:123]-[#6:124]-[#6:125]-[#7:126])=[#8:119])-[#6:113]-[#6:114]-[#6:115](=[#8:117])-[#8:116])=[#8:110])-[#6@:106](-[#8:108])/[#6:107])=[#8:103])-[#6:98]-[#6:99](=[#8:101])-[#8:100])=[#8:95])-[#6:92]-[#8:93])=[#8:89])-[#6@:85](-[#8:87])\[#6:86])=[#8:82])-[#6:77]-[#6:78](-[#7:80])=[#8:79])=[#8:74])=[#8:70])-[#6:62]-[#6:63]-[#6:64]-[#7:65]-[#6:66](-[#7:68])=[#7:67])=[#8:59])-[#6:51]-[#6:52]1:[#6:57]:[#6:56]:[#6:55]:[#6:54]:[#6:53]:1)=[#8:48])/[#6:46])=[#8:43])-[#6:36]-[#6:37]1-[#7:41]-[#6:40]-[#7:39]-[#6:38]-1)=[#8:33])-[#6:25]-[#6:26]1:[#6:31]:[#6:30]:[#6:29]:[#6:28]:[#6:27]:1)=[#8:22])\[#6:20])=[#8:17])-[#6:14]-[#8:15])=[#8:11])=[#8:7])-[#6:3](-[#6:5])-[#6:4]>>[#7:1]\[#6@:2](-[#6:6](-[#7:8]-[#6:9]-[#6:10](-[#7:12]/[#6@:13](-[#6:16](-[#7:18]-[#6@:19](-[#6:21](-[#7:23]\[#6@:24](-[#6:32](-[#7:34]\[#6@:35](-[#6:42](-[#7:44]-[#6@:45](-[#6:47](-[#7:49]\[#6@:50](-[#6:58](-[#7:60]/[#6@:61](-[#6:69](-[#7:71]\[#6@:72](-[#6:73](-[#7:75]/[#6@:76](-[#6:81](-[#7:83]\[#6@:84](-[#6:88](-[#7:90]/[#6@:91](-[#6:94](-[#7:96]\[#6@:97](-[#6:102](-[#7:104]/[#6@:105](-[#6:109](-[#7:111]\[#6@:112](-[#6:118](-[#7:120]-[#6:121]-[#6:122]-[#6:123]-[#6:124]-[#6:125]-[#7:126])=[#8:119])-[#6:113]-[#6:114]-[#6:115](=[#8:117])-[#8:116])=[#8:110])-[#6@:106](-[#8:108])/[#6:107])=[#8:103])-[#6:98]-[#6:99](=[#8:101])-[#8:100])=[#8:95])-[#6:92]-[#8:93])=[#8:89])-[#6@:85](-[#8:87])\[#6:86])=[#8:82])-[#6:77]-[#6:78](-[#7:80])=[#8:79])=[#8:74])-[#6:127])=[#8:70])-[#6:62]-[#6:63]-[#6:64]-[#7:65]-[#6:66](-[#7:68])=[#7:67])=[#8:59])-[#6:51]-[#6:52]1:[#6:53]:[#6:54]:[#6:55]:[#6:56]:[#6:57]:1-[#8])=[#8:48])/[#6:46])=[#8:43])-[#6:36]-[#6:37]1-[#7:41]-[#6:40]-[#7:39]-[#6:38]-1)=[#8:33])-[#6:25]-[#6:26]1:[#6:27]:[#6:28]:[#6:29]:[#6:30]:[#6:31]:1)=[#8:22])\[#6:20])=[#8:17])-[#6:14]-[#8:15])=[#8:11])=[#8:7])-[#6:3](-[#6:5])-[#6:4]
  evidence: Heterologous expression; doi:10.1021/jacs.5c06044

References: doi:10.1021/jacs.5c06044